Organism: Staphylococcus aureus (strain JH9)

Member: Acyl carrier protein, gene acpP (SaurJH9_1291), UniProt A5ISB7
  Location: Cytoplasm
  Function: Carrier of the growing fatty acid chain in fatty acid biosynthesis.
  Evidence for the pathway: by sequence model
Member: Beta-ketoacyl-[acyl-carrier-protein] synthase III, gene fabH (SaurJH9_0982), UniProt A5IRG0, EC 2.3.1.180
  malonyl-[ACP] + acetyl-CoA + H(+) = 3-oxobutanoyl-[ACP] + CO2 + CoA [RHEA:12080]
  Location: Cytoplasm
  Evidence for the pathway: by sequence model

Pathway: fatty acid biosynthesis (lipid metabolism) in Staphylococcus aureus (strain JH9).
